Kinetic measurements of one enzymatic reaction
Streptococcus pyogenes: streptopain (EC 3.4.22.10), speB (P0C0J0). Source: Substrate specificity of the streptococcal cysteine protease (PMID 11553627).
  forward direction
  values for wildtype, pH 7.0: kcat/Km(2-Aminobenzoyl-VIKAG-3-nitrotyrosine) 2.6e+05 M^-1 s^-1

Reaction: 2-Aminobenzoyl-VIKAG-3-nitrotyrosine + H2O <-> 2-Aminobenzoyl-VIK + AG-3-nitrotyrosine (SABIO-RK)